N-acylsphingosine 1-phosphate(2-) (Homo sapiens): relations recorded in Recon X
Pathway Commons derived these pairs by rule from the database's reactions. Any PMIDs belong to those reactions, and may not test the pair.

N-acylsphingosine 1-phosphate(2-) is produced from N-acylsphingosine [PMID 11956206].